Protein: DAXX (death domain associated protein)
Organism: Homo sapiens
Source: PhosphoSitePlus regulatory sites
Protein type: Apoptosis; Nuclear receptor co-regulator; Nucleolus; Transcription, coactivator/corepressor
UniProt: Q9UER7

Modified sites with a known effect (12):
- K122 ubiquitylation: RARSRPAkLYVYINE | domain Daxx | function: phosphorylation | process: apoptosis, induced | note: induces JNK phosphorylation/activation | PMID 19789334
- S176 phosphorylation: TNAENTAsQSPRTRG | function: protein stabilization; ubiquitination | process: apoptosis, induced | note: required for TNF alpha -dependent accumulation of Daxx in cells ; phosphorylation induces K63-linked polyubiquitination of DAXX at K122 | PMID 19789334; 19789335
- S178 phosphorylation: AENTASQsPRTRGSR | function: protein degradation; molecular association, regulation | process: apoptosis, inhibited | protein binding: PIN1 (induced) | PMID 17938171
- S184 phosphorylation: QSPRTRGsRRQIQRL | function: protein stabilization; ubiquitination | process: apoptosis, induced | note: required for TNF alpha -dependent accumulation of Daxx in cells ; phosphorylation induces K63-linked polyubiquitination of DAXX at K122 | PMID 19789334; 19789335
- S564 phosphorylation: LEEESPVsQLFELEI | function: activity, induced; molecular association, regulation | protein binding: MDM2 (disrupted) | note: p53 transcription activity stimulated | PMID 23405218
- K630 sumoylation: GDSGPPCkKSRKEKK | function: molecular association, regulation; intracellular localization | process: cell growth, inhibited; transcription, inhibited | protein binding: PML (induced) | PMID 16818774
- K631 sumoylation: DSGPPCKkSRKEKKQ | function: molecular association, regulation; intracellular localization | process: cell growth, inhibited; transcription, inhibited | protein binding: PML (induced) | PMID 16818774
- S668 phosphorylation: KKICTLPsPPSPLAS | function: activity, induced; molecular association, regulation; intracellular localization; phosphorylation | process: transcription, induced; signaling pathway regulation | protein binding: Exportin-1 (induced) | note: activates c-Jun phosphorylation, increases SF1 activity, increases CYP11A1 expression in steroidogenesis; necrotic cell death induced | PMID 12968034; 15128734; 22199361; 23260419
- S707 phosphorylation: IPSPARLsQTPHSQP | function: intracellular localization | PMID 37163376
- S712 phosphorylation: RLSQTPHsQPPRPGT | function: intracellular localization | PMID 37163376
- S737 phosphorylation: PEEIIVLsDSD____ | function: sumoylation; molecular association, regulation | process: apoptosis, altered; transcription, altered | protein binding: SUMO1 (induced); PML (induced) | PMID 21474068
- S739 phosphorylation: EIIVLSDsD______ | function: sumoylation; molecular association, regulation | process: apoptosis, altered; transcription, altered | protein binding: SUMO1 (induced); PML (induced) | PMID 21474068
